ATAD3B (ATPase family, AAA domain containing 3B)
Signalling relations curated in SPIKE. Organism: Homo sapiens.

Interacts with: PNKP (IP) [PMID 17353931]; RAB5IF (IP) [PMID 17353931]